Caption: Hepatitis B virus life cycle. Hepatitis B virus (HBV) enters hepatocytes via interaction with the heparan sulfate proteoglycan (HSPG), followed by the sodium taurocholate co-transporting polypeptide (NTCP) receptor. The virus envelope and the hepatocytes’ membrane merge, releasing the nucleocapsid into the cytoplasm. The viral genome is transferred to the nucleus after the capsid is removed. The relaxed circular genome is restored in the nucleus, resulting in covalently closed circular DNA (cccDNA), and viral DNA could be integrated into the host DNA. Integrated viral DNA is a constant source of hepatitis B surface antigen (dashed line). The cccDNA is a template for pregenomic RNA (pgRNA) production and the transcription of all viral mRNAs. In addition, the cccDNA is associated with host factors and cellular histones, and forms a minichromosome. The core proteins are constructed into nucleocapsids together with pgRNA. Viral polymerase converts the pgRNA to relax circular DNA, resulting in a mature nucleocapsid. The core particles can recycle and replenish cccDNA (dashed line), or gather with the envelope proteins in the endoplasmic reticulum and Golgi, and enter the secretory pathway. Through the secretory process, virions gain surface antigens and are secreted as infectious virions-Dane particles. Also, incomplete subviral particles are secreted, such as spheres and filaments lacking nucleocapsid proteins. HSP: Heparan sulfate proteoglycan; NTCP: Sodium taurocholate co-transporting polypeptide receptor; cccDNA: Covalently closed circular DNA; pgRNA: Pregenomic RNA; HBx: Hepatitis B protein X; HBsAg: Hepatitis B surface antigen; HBe: E antigen; ER: Endoplasmatic reticulum.
Paper: Hepatitis B and circadian rhythm of the liver. Ivana Skrlec, et al. World J Gastroenterol. 2022 Jul 21;28(27):3282-3296. PMC9346465, F1
Pathway figure: Hepatitis B and circadian rhythm of the liver
